SEED subsystem: Poly-gamma-glutamate biosynthesis

Functional roles, each with the reactions it catalyses.

Gamma-glutamyltranspeptidase (EC 2.3.2.2)
  rxn00350: H2O + GSH <=> L-Glutamate + Cys-Gly
  rxn02791: L-Glutamate + L-3-Cyanoalanine <=> H2O + gamma-Glutamyl-beta-cyanoalanine
  rxn02792: L-Glutamate + H+ + L-3-Cyanoalanine <=> H2O + CO2 + gamma-Glutamyl-3-aminopropiononitrile
Glutamate racemase (EC 5.1.1.3)
  rxn00193: L-Glutamate <=> D-Glutamate

Class: Amino Acids and Derivatives > Glutamine, glutamate, aspartate, asparagine; ammonia assimilation